Organism: Homo sapiens
Source: HGNC, mainclass

Members (15):
MYH1, MYH10, MYH11, MYH13, MYH14, MYH15, MYH16, MYH2, MYH3, MYH4, MYH6, MYH7, MYH7B, MYH8, MYH9

Category: Myosin heavy chains, class II